Pathway figure: Working model
Paper: Bavachalcone targets transferrin receptor and sensitizes gemcitabine to affect bladder cancer progression. Zihao Zhang, et al. Imeta. 2025 Oct;4(5). PMC12527993, F6
Text mining of the figure suggests these Homo sapiens genes: TF, EGF, CHEK1, ATR, E2F1, RRM1, TFRC, EGFR

Caption: Working model. (A) Tf binds to the extracellular trivalent iron ions, forms a complex, and then binds to TFRC on the cell membrane. It enters the cell through endocytosis, brings the trivalent iron ions into the cell, and is converted into ferrous ions by STEAP3. It is released into the cytoplasm under the action of DMT1, enters the mitochondria through the proteins on the mitochondria and binds to sulfur atoms to form an iron–sulfur complex to help the mitochondrial respiratory chain function and promote ATP generation. Some ferrous ions enter the cell nucleus and participate in the DNA replication and damage repair process. It promotes the expression of the ATR‐CHEK1‐E2F1 signaling pathway and promotes the transcription of RRM1. (B) Bavachalcone blocks the binding of Tf to TFRC and inhibits the phosphorylation of EGFR, thereby inhibiting the phosphorylation of TFRC, causing TFRC to be unable to be internalized and stabilized on the cell membrane, inhibiting the influx of iron ions. It inhibits the activity of the mitochondrial respiratory chain and ATP production. It affects the expression of the ATR‐CHEK1‐E2F1 signaling pathway and inhibits RRM1 transcription
